Regulated entity: LYL1
Type: protein
Organism: Homo sapiens
Identifier: P12980
Protein name: Protein lyl-1

Curated causal relations that act on it:
NKX2-5 (Homeobox protein Nkx-2.5) increases the expression of LYL1 by transcriptional regulation (indirect).
  Evidence (PMID 19608273; Homo sapiens): Sequence analysis of the LYL1 promoter region revealed potential binding sites for transcription factors HOXA10, LMO2 and NKX2-5. Overexpression analysis, reporter gene assays and chromatin immuno-precipitation confirmed their activating impact on LYL1 expression. In conclusion, we identified multiple mechanisms which activate LYL1 in leukemic cells, including structural genomic alterations, namely microdeletion or amplification, together with the involvement of prominent oncogenic transcription factors.